MRPS7: innate immunity interactions
Curated in InnateDB. Organism: Homo sapiens.

- RNF2 interacts with MRPS7 (physical association). coimmunoprecipitation, epithelial cell, prostate gland, PMID 24457600; affinity chromatography technology, PMID 24457600
- ZNF707 interacts with MRPS7 (physical association). anti tag coimmunoprecipitation, epithelial cell, embryonic kidney cell line, PMID 26186194